# hsa-miR-455-5p

Organism: Mus musculus
Source: miRTarBase
Content: experimentally tested microRNA to target interactions; genes are those of the organism named

Weak evidence from HITS-CLIP聽, PMID 24038734 (1):
- Cd36 (CD36 molecule)
